# SGCE mutation
KEGG variant 8910v1, Homo sapiens
Type: Loss of function
Gene: SGCE  epsilon-sarcoglycan isoform 2

Variations
- mutations; OmimVar: 604149

Networks
- Cytoskeleton in muscle cells (nt06539)

Diseases
- Primary dystonia (H00831)

References
- Zimprich A et al. Mutations in the gene encoding epsilon-sarcoglycan cause myoclonus-dystonia syndrome. Nat Genet 29:66-9 (2001) doi:10.1038/ng709
